MNXR191593: delphinidin3-rutinoside 7-glucoside acyltransferase

Reaction: delphinidin 3-O-rutinoside-7-O-(6-O-(p-hydroxybenzoyl)-glucoside) (MNXM1106807) + D-glucose (MNXM1364061) + H(+) (MNXM1) = delphinidin 3-O-rutinoside-7-O-beta-D-glucoside (MNXM1106809) + 1-O-(4-hydroxybenzoyl)-beta-D-glucose (MNXM146047)
Mass and charge balanced.
Compounds:
- delphinidin 3-O-rutinoside-7-O-(6-O-(p-hydroxybenzoyl)-glucoside) (MNXM1106807; metacycM:CPD-16559), C40H44O23, charge 0, SMILES C[C@@H]1O[C@@H](OC[C@H]2O[C@@H](OC3=CC4=C([O-])C=C(O[C@@H]5O[C@H](COC(=O)C6=CC=C(O)C=C6)[C@@H](O)[C@H](O)[C@H]5O)C=C4[O+]=C3C3=CC(O)=C(O)C(O)=C3)[C@H](O)[C@@H](O)[C@@H]2O)[C@H](O)[C@H](O)[C@H]1O
- D-glucose (MNXM1364061; chebi:4167), C6H12O6, charge 0, SMILES OC[C@H]1OC(O)[C@H](O)[C@@H](O)[C@@H]1O
- H(+) (MNXM1; mnx:PROTON), H, charge 1, SMILES [H+]
- delphinidin 3-O-rutinoside-7-O-beta-D-glucoside (MNXM1106809; chebi:145693), C33H41O21, charge 1, SMILES C[C@@H]1O[C@@H](OC[C@H]2O[C@@H](OC3=CC4=C(C=C(O[C@@H]5O[C@H](CO)[C@@H](O)[C@H](O)[C@H]5O)C=C4O)[O+]=C3C3=CC(O)=C(O)C(O)=C3)[C@H](O)[C@@H](O)[C@@H]2O)[C@H](O)[C@H](O)[C@H]1O
- 1-O-(4-hydroxybenzoyl)-beta-D-glucose (MNXM146047; chebi:145301), C13H16O8, charge 0, SMILES O=C(O[C@@H]1O[C@H](CO)[C@@H](O)[C@H](O)[C@H]1O)C1=CC=C(O)C=C1
EC numbers: 2.3.1

The same reaction in each source database:
- MetaCyc RXN-15352 (delphinidin3-rutinoside 7-glucoside acyltransferase): delphinidin 3-O-rutinoside-7-O-glucoside + 1-O-4-hydroxybenzoyl-beta-D-glucose => delphinidin 3-O-rutinoside-7-O-(6-O-(p-hydroxybenzoyl)-glucoside) + D-glucopyranose
